KCNIP3 (potassium voltage-gated channel interacting protein 3)
Homo sapiens, OmniPath curated transcription factor targets

Targets, with the resources that list them (3):
- GCM1 (GCM transcription factor 1): CollecTRI, DoRothEA, ExTRI, TRRUST; PMID 23300953
- SLC8A3 (solute carrier family 8 member A3): CollecTRI, DoRothEA, ExTRI, TRRUST; PMID 16306395
- TG (thyroglobulin): CollecTRI, DoRothEA, ExTRI, NTNU.Curated, TRRUST; PMID 15181011
